Amino Acid Sensing - TORC1 pathway (D.mel)
Organism: Drosophila melanogaster
Type: Gene Ontology causal activity model

Steps, upstream to downstream:
1. amino acid sensor activity, enabled by Sesn [mutant phenotype: PMID 35859173]
   input: L-leucine [PMID 35859173]
   part of: cellular response to L-leucine [PMID 35859173]
   directly negatively regulates (-) step 2 (Sesn protein-containing complex binding) [direct assay: PMID 35859173]
2. protein-containing complex binding, enabled by Sesn [direct assay: PMID 35859173]
   input: GATOR2 complex [PMID 35859173]
   part of: negative regulation of TORC1 signaling (part of cellular response to leucine starvation) [PMID 35859173]
3. amino acid sensor activity, enabled by unmet [direct assay: PMID 38514639]
   input: S-adenosyl-L-methionine zwitterion [PMID 38514639]
   part of: cellular response to methionine [PMID 38514639]
   directly negatively regulates (-) step 4 (unmet protein-containing complex binding) [direct assay: PMID 38514639]
4. protein-containing complex binding, enabled by unmet [direct assay: PMID 38514639]
   input: GATOR2 complex [PMID 38514639]
   part of: negative regulation of TORC1 signaling (part of cellular response to amino acid starvation; part of cellular response to amino acid starvation) [PMID 38514639]

Gene products: Sesn, unmet